KLF3: pathway-derived functional interactions
Reactome functional interaction network. Organism: Homo sapiens.

KLF3 is acted on by [expression control] GATA1.